Organism: Homo sapiens
Source: DisGeNet, disease

Members (9):
CD164, CEACAM16, COL11A2, MCM2, MYO1C, MYO6, P2RX2, TBC1D24, TNC

Category: Sensorineural hearing loss, bilateral